Pathway figure: Phagocytic Receptor CED-1 Initiates a Signaling Pathway for Degrading Engulfed Apoptotic Cells
Paper: Phagocytic Receptor CED-1 Initiates a Signaling Pathway for Degrading Engulfed Apoptotic Cells. Xiaomeng Yu, et al. PLoS Biol. 2008 Mar;6(3):e61. PMC2267821, F11
Automatic matches of the figure's words to Caenorhabditis elegans gene names (unchecked): ced-1, ced-5, ced-6, dyn-1, rab-7, ctns-1

Caption: (A) Diagram summarizing the sequential molecular events that occur during the maturation of phagosomes containing apoptotic cells in C. elegans.(B) Diagram of the signaling pathways that promote the formation of phagolysosome.(C) A summary of the functions of C. elegans RAB-7.
